CHMP4A (Homo sapiens): relations recorded in Comparative Toxicogenomics Database
Pathway Commons computed the links between genes from records about chemicals. Many just mean that two genes share a chemical or a treatment in the cited papers.

CHMP4A has its expression controlled by FGF2 [PMID 37664457]; INS [PMID 28628672].
CHMP4A is affected by 2-methylcholine [PMID 21179406]; 3-isobutyl-1-methyl-7H-xanthine [PMID 28628672]; 4,4'-sulfonyldiphenol [PMID 28628672, 34186270]; CGP 52608 [PMID 28238834]; N(alpha)-methyl-L-tryptophan [PMID 31054353]; Resveratrol [PMID 23557933]; antimycin A [PMID 33512557]; atrazine [PMID 22378314]; azoxystrobin [PMID 33512557]; bisphenol A [PMID 25181051, 30903817, 34186270]; bisphenol F [PMID 28628672]; cadmium dichloride [PMID 24527689]; cobalt dichloride [PMID 19376846]; cyclosporin A [PMID 20106945]; dexamethasone [PMID 28628672]; dicrotophos [PMID 28302478]; indometacin [PMID 28628672]; ivermectin [PMID 32959892]; lead(0) [PMID 28903495]; picoxystrobin [PMID 33512557]; piroxicam [PMID 21858171]; ribonucleotide; rotenone [PMID 33512557]; valproic acid [PMID 23179753, 25979313].
CHMP4A is in a complex with RORA.